Activation, estrogen receptor alpha leads to increased, phenotypic female-biased sex ratio via increased, differentiation to ovaries
Adverse outcome pathway 641, AOP-Wiki. Short name: Activation, ERα leads to female-biased sex ratio via increased, differentiation to ovaries

Abstract:
Estrogen receptor alpha (ERa) is a nuclear transcription factor involved in regulation of many physiological processes in vertebrates. Binding by estrogen induces the transcription of target genes. Here we focus on the role of ERa in the hypothalamus- pituitary-gonadal (HPG) axis involved in reproductive development. Estrogens have a central role in pathways leading to ovarian differentiation, with androgens causing testicular differentiation (Guiguen et al., 2010).
In species with genetic sex determination (GSD) whether an individual develops into a male or female is based on chromosome composition. In species with environmental sex determination (ESD), environmental factors such as temperature influence whether an individual develops into a male or female (in vertebrates, mainly fish and reptiles per Nagahama et al., 2021). For a review of sex determination systems in invertebrates, see (Picard et al., 2021).
In fish husbandry, long standing practice has demonstrated that adding estrogens during development can increase the number of individuals that develop ovaries. This is of interest when females achieve greater growth than males (in many fish species per review by Piferrer, 2001). Similarly exposure to estrogenic endocrine disrupting compounds during development can result in an increased number of fish that develop ovaries as seen in sex ratios (in many fish species per review by Dang and Kienzler, 2019). An adverse outcome of female-biased sex ratio occurs when a disruptor skews more individuals to developing ovaries and resulting in more females and intersex individuals, which has the potential to reduce effective population size and have negative effects on population dynamics. A 7-year whole lake study showed a near population collapse of fathead minnows (Pimephales promelas) exposed to doses of 5-6 ng/L 17β-ethynylestradiol (EE2) in a treated lake compared to a reference lake due to arrested male testicular development and genotypic males exhibiting ova-testes, followed by loss of young-of-the year age classes (Kidd et al., 2007).
Although the relative importance of genetic and environmental factors for determining the sex of an individual differ among classes of vertebrates, there are some evolutionarily conserved consistencies in development (Ditewig and Yao, 2005; Nichol et al., 2022). The gonadal primordium (genital ridge) develops on the surface of the mesonephros (intermediate mesoderm), which has the capability to develop either into ovaries or testes. Upon receiving cues to undergo female development, cells from the gonadal primordium differentiate into granulosa cells. Subsequent differentiation results in increased specialization of cells in the developing ovary, including germ cells (follicles that develop into oocytes) and somatic cells (granulosa and thecal cells that produce hormones among other duties, stromal cells that provide connective tissue, epithelium surface cells).
This AOP contributes to the scientific understanding of the mechanistic foundations for linking estrogen receptor agonism to the adverse outcome female-biased sex ratio, with female-biased sex ratio representing an apical endpoint in guideline tests associated with the Endocrine Disruptor Screening Program (US EPA, 1998).

Events in order:
1. Molecular initiating event: Activation, estrogen receptor alpha [molecular level]
2. Key event: Increased, differentiation to ovaries [individual level]
3. Adverse outcome: Increased, phenotypic female-biased sex ratio [population level]

Causal links:
- Increased, differentiation to ovaries leads to Increased, phenotypic female-biased sex ratio (adjacent, evidence high)
- Activation, estrogen receptor alpha leads to Increased, differentiation to ovaries (non-adjacent, evidence moderate)

Taxa (evidence): fish (high), Amphibia (high), Reptilia (high)
Life stages: Development (moderate)
Sex: Female (high), Mixed (moderate)

Background:
This AOP was part of an Environmental Protection Agency effort to develop AOPs that establish scientifically supported causal linkages between alternative endpoints measured using new approach methodologies (NAMs) and guideline apical endpoints measured in Tier 1 and Tier 2 test guidelines (U.S. EPA, 2025) employed by the Endocrine Disruptor Screening Program (EDSP). A series of key events that represent significant, measurable, milestones connecting molecular initiation to apical endpoints indicative of adversity were identified based on scientific review articles and empirical studies. Additionally, scientific evidence supporting the causal relationships between each pair of key events was assembled and evaluated. The present effort focused primarily on empirical studies with fish.

Development strategy:
The scope of the aforementioned EPA project was to develop AOP(s) relevant to apical endpoints employed in the test guidelines, based on mechanisms consistent with empirical studies. The literature used to support this AOP and its constituent pages began with the test guidelines and followed to primary, secondary, and/or tertiary works concerning the relevant underlying biology. KE and KER page creation and re-use was determined using Handbook principles where page re-use was preferred.

Regulatory relevance (Increased, phenotypic female-biased sex ratio):
Increased female biased sex ratio is an adverse outcome monitored in Endocrine Disruptor Screening Program (EDSP) protocol (US EPA 1998).

Overall assessment:
1. Support for Biological Plausibility of Key Event Relationships: Is there a mechanistic relationship between KEup and KEdown consistent with established biological knowledge?
Key Event Relationship (KER) | Level of Support Strong = Extensive understanding of the KER based on extensive previous documentation and broad acceptance.
Relationship 3773: ERa activation AVPV leads to increased, differentiation to ovaries | Strong support. The relationship between activation of estrogen receptor alpha and increased differentiation to ovaries is broadly accepted and supported among animals, particularly fish data. Activation of estrogen receptor alpha is often studied in vitro, with activation of estrogen receptor alpha inferred in organism studies when downstream effects are consistent with in vitro observations.
Relationship 3774: Increased, differentiation to ovaries leads to Increased, female-biased sex ratio | Strong support. The relationship between increased differentiation to ovaries and increased female biased sex ratio is broadly accepted and supported among animal data. When an increased number of individuals develop ovaries there is an increase in females in a population, directly resulting in increased female biased sex ratio.
Overall | Strong support. Extensive understanding of the relationships between events from empirical studies from animals, particularly fish, with some inference of estrogen receptor alpha activation from in vitro studies when performing in vivo studies.

Domain of applicability:
Life Stage: Development.
Sex: Applies to females, with some mixed genders observed.
Taxonomic: Possible in any animal species that has females and males. Largely studied in vertebrates, with some research in sexually reproducing invertebrate. Vertebrates differ in prevalence of environmental sex determination (Nagahama et al., 2021), with amphibians, reptiles and fish most likely to have increased differentiation to ovaries from environmental factors.

Essentiality of the key events:
2. Essentiality of Key Events: Are downstream KEs and/or the AO prevented if an upstream KE is blocked?
Key Event (KE) | Level of Support Moderate = Direct evidence from specifically designed experimental studies illustrating essentiality between key events, best characterized as non-adjacent due to known hormone effects. Strong = Direct evidence from specifically designed experimental studies illustrating essentiality and direct relationship between key events.
MIE 1065 Activation estrogen receptor alpha | Moderate support. Activation of estrogen receptor alpha leads to increased differentiation to ovaries. Evidence is available from in vitro studies to establish estrogenicity by estrogen receptor competitive binding assays and from in vivo exposure to estrogens, endocrine-disrupting compounds, and toxicants. Best evidence for essentiality for activation of estrogen receptor alpha is from fish husbandry studies that have shown that in a wide variety of species adding estrogen compounds during development results in an increase in the number of individuals that develop ovaries, of economic interest when females achieve greater growth than males (Reviewed in Piferrer, 2001). Gene knockout studies suggest that the relationship between activation of estrogen receptor alpha and development of ovaries is best characterized as non-adjacent, with Estrogen receptor alpha having a key signalling role for enzyme production responsible for hormone levels leading to differentiation of ovaries with normal function (e.g. aromatase (cyp19a1a); Lau et al, 2016; Zhang et al., 2017; Chen et al. 2018; Yan et al. 2019).
KE 2417 Increased, differentiation to ovaries | Strong support. Increased differentiation to ovaries leads to increased female biased sex ratio. Sex ratio is determined by the proportion of females to males in a population. Development of more organisms with ovaries will lead directly to a female-biased sex ratio.
AO 2418 Increased, female-biased sex ratio | This is the final event of the AOP.
Overall | Moderate to strong support. Direct evidence from empirical studies from animals, particularly fish, and cell lines for all key events.

Weight of evidence:
3. Empirical Support for Key Event Relationship: Does empirical evidence support that a change in KEup leads to an appropriate change in KEdown?
Key Event Relationship (KER) | Level of Support Strong = Experimental evidence from exposure to toxicant shows consistent change in both events across taxa and study conditions.
Relationship 3773: ERa activation AVPV leads to increased, differentiation to ovaries | Strong support. Activation of estrogen receptor alpha leads to increased differentiation to ovaries. Evidence is available from in vivo estrogen compound studies, endocrine disruptor studies, toxicant studies, temperature alteration studies, and in vitro studies to establish estrogenicity by estrogen receptor competitive binding assays. Activation of estrogen receptor alpha occurred earlier in the time-course of exposure than increased differentiation to ovaries, and the concentrations that activated estrogen receptor alpha were equal to or lower than the concentrations that increased differentiation to ovaries. Therefore, the data support a causal relationship. In some in vivo laboratory studies, activation of estrogen receptor alpha is inferred by response from a stressor known to be an ERa agonist from in vitro studies.
Relationship 3774: Increased, differentiation to ovaries leads to Increased, female-biased sex ratio | Strong support. Increased differentiation to ovaries leads to increased female biased sex ratio. Evidence is available from vivo estrogen compound studies, endocrine disruptor studies, toxicant studies, and temperature alteration studies. Increased differentiation to ovaries occurred earlier in the time-course of exposure than increased female biased sex ratio, and the concentrations of stressors that increased differentiation to ovaries were equal to or lower than the concentrations that increased female biased sex ratio. When an increased number of individuals develop ovaries there is an increase in females in a population, directly resulting in increased female biased sex ratio. Therefore, the data support a causal relationship.
Overall | Strong support. Evidence from empirical studies shows consistent relationships in upstream and downstream events, with upstream events occurring earlier in the time-course of exposure and at equal or lower concentrations than downstream events, supporting causal relationships.

Known modulating factors:
Modulating Factor (MF) | Influence or Outcome | KER(s) involved
| |

References:
References
Chen Y, Tang H, Wang L, He J, Guo Y, Liu Y, Liu X, Lin H. 2018. Fertility Enhancement but Premature Ovarian Failure in esr1-Deficient Female Zebrafish. Frontiers in Endocrinolology 9: 567.
Dang Z, Kienzler A. 2019. Changes in fish sex ratio as a basis for regulating endocrine disruptors. Environment International 130: 104928.
Ditewig AC, Yao HH. 2005. Organogenesis of the ovary: a comparative review on vertebrate ovary formation. Organogenesis 2(2): 36-41.
Guiguen Y, Fostier A, Piferrer F, Chang CF. 2010. Ovarian aromatase and estrogens: a pivotal role for gonadal sex differentiation and sex change in fish. General and Comparative Endocrinology 165(3): 352-366.
Kidd KA, Blanchfield PJ, Mills KH, Palace VP, Evans RE, Lazorchak JM, Flick RW. 2007. Collapse of a fish population after exposure to a synthetic estrogen. Proceedings of the National Academy of Sciences of the United States of America 104(21): 8897-8901.
Lau ES, Zhang Z, Qin M, Ge W. Knockout of Zebrafish Ovarian Aromatase Gene (cyp19a1a) by TALEN and CRISPR/Cas9 Leads to All-male Offspring Due to Failed Ovarian Differentiation. 2016. Scientific Reports 6:37357.
Nagahama Y, Chakraborty T, Paul-Prasanth B, Ohta K, Nakamura M. 2021. Sex determination, gonadal sex differentiation, and plasticity in vertebrate species. Physiological Reviews 101(3): 1237-1308.
Nicol B, Estermann MA, Yao HH, Mellouk N. 2022. Becoming female: Ovarian differentiation from an evolutionary perspective. Frontiers in Cell and Development Biology 10: 944776.
Piferrer F. 2001. Endocrine sex control strategies for the feminization of teleost fish. Aquaculture 197: 229–281.
Picard MAL, Vicoso B, Bertrand S, Escriva H. 2021. Diversity of Modes of Reproduction and Sex Determination Systems in Invertebrates, and the Putative Contribution of Genetic Conflict. Genes 12(8): 1136.
U.S. Environmental Protection Agency. 1998. Health Effects Test Guidelines OPPTS 870.3800 Reproduction and Fertility Effects. https://ntp.niehs.nih.gov/sites/default/files/iccvam/suppdocs/feddocs/epa/epa_870_3800.pdf (retrieved 24 December 2025)
U.S. Environmental Protection Agency. 2025. EDSP Test Guidelines and Guidance Document. https://www.epa.gov/test-guidelines-pesticides-and-toxic-substances/edsp-test-guidelines-and-guidance-document (retrieved 25 July 2025).
Yan L, Feng H, Wang F, Lu B, Liu X, Sun L, Wang D. 2019. Establishment of three estrogen receptors (esr1, esr2a, esr2b) knockout lines for functional study in Nile tilapia. The Journal of Steroid Biochemistry and Molecular Biology 191:105379.
Zhang X, Li M, Ma H, Liu X, Shi H, Li M, Wang D. Mutation of foxl2 or cyp19a1a Results in Female to Male Sex Reversal in XX Nile Tilapia. 2017. Endocrinology. 158(8): 2634-2647.